MNXR176149: RXN-11707.c

Reaction: NAD(P) (MNXM137) + octadecanal (MNXM2269) + ACP (MNXM740696) = NAD(P)H (MNXM162231) + a stearoyl-[acp] (MNXM6439)
Not balanced or not checked.
Compounds:
- NAD(P) (MNXM137; metacycM:NAD-P-OR-NOP), C21H25N7O14P2*, charge -1, SMILES [*]O[C@@H]1[C@H](O)[C@@H](COP(=O)([O-])OP(=O)([O-])OC[C@H]2O[C@@H]([N+]3=CC=CC(C(N)=O)=C3)[C@H](O)[C@@H]2O)O[C@H]1N1C=NC2=C(N)N=CN=C21
- octadecanal (MNXM2269; chebi:17034), C18H36O, charge 0, SMILES CCCCCCCCCCCCCCCCCC=O
- ACP (MNXM740696; seedM:cpd11493)
- NAD(P)H (MNXM162231; metacycM:NADH-P-OR-NOP), C21H26N7O14P2*, charge -2, SMILES [*]O[C@@H]1[C@H](O)[C@@H](COP(=O)([O-])OP(=O)([O-])OC[C@H]2O[C@@H](N3C=CCC(C(N)=O)=C3)[C@H](O)[C@@H]2O)O[C@H]1N1C=NC2=C1N=CN=C2N
- a stearoyl-[acp] (MNXM6439; metacycM:Stearoyl-ACPs), C32H59N3O9PS*2, charge -1, SMILES [*]N[C@@H](COP(=O)([O-])OCC(C)(C)[C@@H](O)C(=O)NCCC(=O)NCCSC(=O)CCCCCCCCCCCCCCCCC)C([*])=O
EC numbers: 1.2.1.80 (long-chain acyl-[acyl-carrier-protein] reductase)

The same reaction in each source database:
- ModelSEED rxn22065 (RXN-11707.c): Octadecanal + ACP + NAD-P-OR-NOP = H+ + Stearoyl-[acyl-carrier protein] + NADH-P-OR-NOP
